16 alpha-bromo-17 beta-estradiol
organism not stated, Comparative Toxicogenomics Database, MeSH C034554

16 alpha-bromo-17 beta-estradiol results in decreased activity of protein:
- HSD17B1 (PMID 15806153)
